Regulator: POT1
Type: protein
Organism: Homo sapiens
Identifier: Q9NUX5
Protein name: Protection of telomeres protein 1

Targets:
POT1 up-regulates TERT by binding. PMID 17237768
POT1 down-regulates the activity of RPA1 by binding; acting in Shelterin complex. PMID 18680434
POT1 down-regulates the activity of RPA2 by binding; acting in Shelterin complex. PMID 18680434
POT1 down-regulates the activity of RPA3 by binding; acting in Shelterin complex. PMID 18680434
POT1 is a component of POT1/ACD (complex). PMID 17237768